Caption: In the current model, CFTR plays a critical role in spermatogenesis through regulation of heat shock proteins and related pathways. We propose that CFTR mutations lead to an over-activated heat shock response, and reduced Grp78 and VDAC1 interactions to initiate the cascade leading to altered energy metabolism and ROS production. Furthermore, over-activated NF-κB activates the pro-inflammatory response and related interleukin increase. Finally, the key RNA binding protein MSY2 expression was significantly reduced, indicating that CFTR affect spermiogenesis through regulation of MSY2 expression.
Paper: CFTR Deletion in Mouse Testis Induces VDAC1 Mediated Inflammatory Pathway Critical for Spermatogenesis. Chen Yan, et al. PLoS One. 2016;11(8):e0158994. PMC4970767, F5
Pathway figure: CFTR Deletion in Mouse Testis Induces VDAC1 Mediated Inflammatory Pathway Critical for Spermatogenesis
